Lipopolysaccharide Biosynthesis / Recycling in Synechocystis sp. PCC 6803
Subsystem of iSynCJ816, a genome-scale metabolic model of Synechocystis sp. PCC 6803. It holds 5 reactions and 5 genes.
The model file names no subsystems; reactions are grouped by the subsystem or pathway that their identifiers have in BiGG, VMH, KEGG or MetaCyc, so a group may be only a fragment of its pathway.

reaction | equation | compartment | EC | gene rule | PMID
UAGAAT: UDP-N-acetylglucosamine acyltransferase | (R)-3-Hydroxytetradecanoyl-[acyl-carrier protein] + UDP-N-acetyl-D-glucosamine <=> Acyl carrier protein + UDP-3-O-(3-hydroxytetradecanoyl)-N-acetylglucosamine | cytosol | 2.3.1.129 | SGL_RS14465 | -
UHGADA: UDP-3-O-acetylglucosamine deacetylase | H2O + UDP-3-O-(3-hydroxytetradecanoyl)-N-acetylglucosamine => Acetate + UDP-3-O-(3-hydroxytetradecanoyl)-D-glucosamine | cytosol | 3.5.1.108 | lpxC [SGL_RS04100] | -
U23GAAT: UDP-3-O-(3-hydroxymyristoyl)glucosamine acyltransferase | (R)-3-Hydroxytetradecanoyl-[acyl-carrier protein] + UDP-3-O-(3-hydroxytetradecanoyl)-D-glucosamine => Acyl carrier protein + H+ + UDP-2,3-bis(3-hydroxytetradecanoyl)glucosamine | cytosol | 2.3.1.191 | lpxD [SGL_RS13060] | -
USHD: UDP-sugar hydrolase | H2O + UDP-2,3-bis(3-hydroxytetradecanoyl)glucosamine => 2 H+ + 2,3-Bis(3-hydroxytetradecanoyl)-beta-D-glucosaminyl 1-phosphate + UMP C9H11N2O9P | cytosol | 3.6.1.54 | - | -
LPADSS: Lipid A disaccaride synthase | 2,3-Bis(3-hydroxytetradecanoyl)-beta-D-glucosaminyl 1-phosphate + UDP-2,3-bis(3-hydroxytetradecanoyl)glucosamine => H+ + Lipid A Disaccharide + UDP C9H11N2O12P2 | cytosol | 2.4.1.182 | lpxB [SGL_RS13445] and SGL_RS11120 | -

Genes: SGL_RS14465, lpxC, lpxD, lpxB, SGL_RS11120